Pathway: fatty acid biosynthesis
Organism: Brassica napus (Rape)

Class: Lipid metabolism

Member: Acyl carrier protein, chloroplastic, gene ACL1.A1, UniProt P10352
  Location: Plastid, chloroplast
  Function: Carrier of the growing fatty acid chain in fatty acid biosynthesis.
Member: Acyl carrier protein, chloroplastic, gene ACL1.A2, UniProt P17650
  Location: Plastid, chloroplast
  Function: Carrier of the growing fatty acid chain in fatty acid biosynthesis.
Member: Acyl carrier protein, chloroplastic, gene ACL1.A3, UniProt P32887
  Location: Plastid, chloroplast
  Function: Carrier of the growing fatty acid chain in fatty acid biosynthesis.
Member: Acyl carrier protein, chloroplastic, gene ACL1.C1, UniProt P08971
  Location: Plastid, chloroplast
  Function: Carrier of the growing fatty acid chain in fatty acid biosynthesis.
Member: 3-oxoacyl-[acyl-carrier-protein] reductase, UniProt P27582, EC 1.1.1.100
  a (3R)-hydroxyacyl-[ACP] + NADP(+) = a 3-oxoacyl-[ACP] + NADPH + H(+) [RHEA:17397]
  Location: Plastid, chloroplast
Member: Enoyl-[acyl-carrier-protein] reductase [NADH], chloroplastic, UniProt P80030, EC 1.3.1.9
  a 2,3-saturated acyl-[ACP] + NAD(+) = a (2E)-enoyl-[ACP] + NADH + H(+) [RHEA:10240]
  Regulation: Inactivated by phenylglyoxal by binding covalently to two arginine residues.
  Location: Plastid, chloroplast
Member: 3-oxoacyl-[acyl-carrier-protein] reductase 5, chloroplastic, gene bkr1, UniProt Q93X68, EC 1.1.1.100
  a (3R)-hydroxyacyl-[ACP] + NADP(+) = a 3-oxoacyl-[ACP] + NADPH + H(+) [RHEA:17397]
  Location: Plastid, chloroplast. Plastid
Member: 3-oxoacyl-[acyl-carrier-protein] reductase 2, chloroplastic, gene bkr2, UniProt Q93X67, EC 1.1.1.100
  a (3R)-hydroxyacyl-[ACP] + NADP(+) = a 3-oxoacyl-[ACP] + NADPH + H(+) [RHEA:17397]
  Location: Plastid, chloroplast. Plastid
Member: 3-oxoacyl-[acyl-carrier-protein] reductase 3, chloroplastic, gene bkr3, UniProt Q949M3, EC 1.1.1.100
  a (3R)-hydroxyacyl-[ACP] + NADP(+) = a 3-oxoacyl-[ACP] + NADPH + H(+) [RHEA:17397]
  Location: Plastid, chloroplast. Plastid
Member: 3-oxoacyl-[acyl-carrier-protein] reductase 4, gene bkr4, UniProt Q949M2, EC 1.1.1.100
  a (3R)-hydroxyacyl-[ACP] + NADP(+) = a 3-oxoacyl-[ACP] + NADPH + H(+) [RHEA:17397]
  Location: Plastid, chloroplast. Plastid
Member: 3-oxoacyl-[acyl-carrier-protein] reductase 1, chloroplastic, gene gbkr1, UniProt Q93X62, EC 1.1.1.100
  a (3R)-hydroxyacyl-[ACP] + NADP(+) = a 3-oxoacyl-[ACP] + NADPH + H(+) [RHEA:17397]
  Location: Plastid, chloroplast
